A compound

Properties
- Formula: C16H27N3O13P2
- Exact mass: 531.1019
- Mol weight: 531.3454

Reactions
- epsilon-Rhodomycinone + this compound <=> Rhodomycin D + dTDP (R06684, EC 2.4.1.-)

Name of this compound: dTDP-beta-L-daunosamine
KEGG compound C12443

Cross-references
- PubChem: 582833
- ChEBI: 32340
- NIKKAJI: J2.783.601A
